Possible Homo sapiens genes, matched automatically to the figure's text: MIR300, MIR920, MIR8060, CACNB4, MEF2C, ATF2, TAOK1, ELK4, FGF13, TAB2, KRAS, PPP5C, PAK2, TGFBR1, FAS, BRAF, FGF14, RRAS, MIR3612, MIR5190

Caption: Predicted genes in the MAPK signaling pathway targeted by downregulated serum miRNAs (miRNAs) in BD, sarcoidosis, and VKH. Selected inflammatory genes targeted by each groups of miRNAs are depicted in a network diagram. Differentially expressed miRNAs that do not target any of the selected genes are not shown. The lines connecting the miRNAs and the genes are color coded for prediction score (red, score ≥ 90; pink, 90 > score ≥ 80; purple, 80 > score ≥ 70; blue, 70 > score ≥ 60; light blue, 60 > score ≥ 50). ATF2 = Activating transcription factor 2; BRAF = B-Raf proto-oncogene, serine/threonine kinase; CACNB4 = calcium voltage-gated channel auxiliary subunit beta 4; ELK4 = ETS transcription factor ELK4; FAS = Fas cell surface death receptor; FGF13 = fibroblast growth factor 13; FGF14 = fibroblast growth factor 14; KRAS = KRAS proto-oncogene, GTPase; MEF2C = myocyte enhancer factor 2C; PAK2 = p21 (RAC1) activated kinase 2; PPP5C = protein phosphatase 5 catalytic subunit; RRAS = RAS related; TAB2 = TGF-beta activated kinase 1 (MAP3K7) binding protein 2; TAOK2 = TAO kinase 1; TGFBR1 = transforming growth factor beta receptor 1.
Paper: Comprehensive miRNA Analysis Using Serum From Patients With Noninfectious Uveitis. Masaki Asakage, et al. Invest Ophthalmol Vis Sci. 2020 Sep;61(11):4. PMC7476662, Figure 4
Pathway figure: Predicted genes in the MAPK signaling pathway targeted by downregulated serum miRNAs (miRNAs) in BD, sarcoidosis, and VKH
